A lipid-related gene of Macaca mulatta (LIPID MAPS Proteome Database).

EC Number: 2.3.1.41
Catalytic Activity: Acyl-[acyl-carrier-protein] + malonyl-[acyl- carrier-protein] = 3-oxoacyl-[acyl-carrier-protein] + CO(2) + [acyl-carrier-protein].
Function: May play a role in the biosynthesis of lipoic acid as well as longer chain fatty acids required for optimal mitochondrial function.
Pathway: Lipid metabolism; fatty acid biosynthesis.
Similarity: Belongs to the beta-ketoacyl-ACP synthases family.
Subcellular Location: Mitochondrion
KEGG pathways: Biotin metabolism; Fatty acid biosynthesis; Fatty acid biosynthesis, elongation; Fatty acid metabolism; Metabolic pathways
GO function: 3-oxoacyl-[acyl-carrier-protein] synthase activity (IEA)
GO process: acyl-CoA metabolic process (IEA); medium-chain fatty acid biosynthetic process (IEA); short-chain fatty acid biosynthetic process (IEA)
GO component: mitochondrion (IEA)
Domains: 3-oxoacyl-[acyl-carrier-protein] synthase 2; Beta-ketoacyl synthase, C-terminal; Beta-ketoacyl synthase, N-terminal; Beta-ketoacyl synthase, active site; Thiolase-like; Thiolase-like, subgroup

Together, these records describe OXSM, 3-oxoacyl-ACP synthase, mitochondrial (Macaca mulatta).